MNXR112447: 5alpha-pregnan-20alpha-ol-3-one:NADP+ 20-oxidoreductase

Reaction: 20alpha-hydroxy-5alpha-pregnane-3-one + NADP(+) = H(+) + 5alpha-pregnane-3,20-dione + NADPH
Mass and charge balanced.
EC numbers: 1.1.1.149 (20alpha-hydroxysteroid dehydrogenase)

The same reaction in each source database:
- KEGG R08958 (5alpha-pregnan-20alpha-ol-3-one:NADP+ 20-oxidoreductase): 5alpha-Pregnan-20alpha-ol-3-one + NADP+ <=> 5alpha-Pregnane-3,20-dione + NADPH + H+
- SABIO-RK 15529: H+ + NADPH + 5alpha-Pregnane-3,20-dione = NADP+ + 20alpha-Hydroxy-5alpha-pregnan-3-one
- ModelSEED rxn14177 (5alpha-pregnan-20alpha-ol-3-one:NADP+ 20-oxidoreductase; R08958): NADP + Allopregnan-20alpha-ol-3-one = NADPH + H+ + 5alpha-Pregnane-3,20-dione
